SUP51 (SGD:S000006650)
Organism: Saccharomyces cerevisiae S288C
Type: Gene Ontology causal activity model

Annotated activities:
- SUP51 acts in translational elongation [PMID 9023104]
- SUP51 acts in regulation of translation in response to stress [PMID 27609601]
- SUP51 has ribosome binding [PMID 27609601]
- SUP51 has translation repressor activity [PMID 27609601]
- SUP51 has triplet codon-amino acid adaptor activity [PMID 9023104]
Other statements:
- SUP51 (located in cytosol) [PMID 9023104]